# Disiquonium chloride (USAN)
KEGG drug D03870

[Properties]
- Formula: C27H60NO3Si. Cl
- Exact mass: 509.4031
- Mol weight: 510.31

[Efficacy]
- Antiseptic

[Cross-references]
- CAS: 68959-20-6
- PubChem: 17397954
- NIKKAJI: J312.248D
